LCK
Organism: Homo sapiens
Modification: phosphorylation
Protein name: Tyrosine-protein kinase Lck

Substrates and sites (the sources may list a subunit or partner of the modifying enzyme):
ACP1: Tyr132 [HPRD, KEA, PhosphoSite, SIGNOR, phosphoELM; PMID 17016520, 9038134, 15951569]; Tyr133 [HPRD, KEA, PhosphoSite, SIGNOR; PMID 9038134]
ADAM15: Tyr715 [PhosphoSite, SIGNOR, dbPTM, phosphoELM; PMID 11741929]; Tyr735 [SIGNOR, dbPTM; PMID 11741929]
ADAM17: Ser819 [KEA; PMID 12621058, 15743820]
BTLA: Tyr226 [PhosphoSite]; Tyr243 [PhosphoSite]; Tyr257 [PhosphoSite]; Tyr282 [PhosphoSite]
CBL: Tyr700 [HPRD, KEA, PhosphoNetworks, PhosphoSite, phosphoELM; PMID 10829062, 11239464, 11994282, 11997497, 12522270, 9102067, 9525940]; Tyr731 [HPRD, KEA, PhosphoSite, phosphoELM; PMID 10092522, 10799548, 10934191, 11239464, 11994282, 12604776, 17570479, 9525940, 9890970]; Tyr774 [HPRD, KEA, PhosphoNetworks, PhosphoSite, phosphoELM; PMID 10829062, 11239464, 11994282, 12522270, 12604776, 9525940]
CCDC50: Tyr217 [PhosphoSite, SIGNOR; PMID 19059208]; Tyr279 [PhosphoSite, SIGNOR; PMID 19059208]; Tyr304 [PhosphoSite, SIGNOR; PMID 19059208]; Tyr393 [PhosphoSite]; Tyr455 [HPRD, PhosphoSite]; Tyr480 [PhosphoSite]
CD247: Tyr142 [HPRD, PhosphoSite, phosphoELM]
CD28: Tyr191 [HPRD, KEA, PhosphoSite, REACH, RLIMS-P, Reactome, SIGNOR, phosphoELM; PMID 16094384, 8992971, 22936936, 27460989, 7568038]
CD33: Tyr340 [HPRD, KEA, PhosphoSite, SIGNOR, phosphoELM; PMID 10206955, 10887109]
CD3E: Tyr188 [HPRD, KEA, PhosphoSite, SIGNOR, phosphoELM; PMID 11855827, 15592455, 15659558, 16094384]; Tyr199 [HPRD, KEA, PhosphoSite, SIGNOR, phosphoELM; PMID 11855827, 12522270, 15144186, 15592455, 15659558, 16094384]
CD5: Tyr453 [HPRD, KEA, PhosphoNetworks, PhosphoSite, SIGNOR, phosphoELM; PMID 11298344, 15144186, 12522270, 15659558]; Tyr487 [HPRD, KEA, PhosphoNetworks, PhosphoSite, SIGNOR, phosphoELM; PMID 11298344]
CD79B: Tyr92 [KEA; PMID 8077654, 9531288]; Tyr103 [KEA; PMID 8077654, 9531288]; Tyr196 [HPRD, KEA; PMID 8077654, 9531288]; Tyr197 [HPRD, PhosphoSite, phosphoELM]; Tyr207 [HPRD, KEA; PMID 8077654, 9531288]; Tyr208 [HPRD, PhosphoSite, phosphoELM]
CHN2: Tyr153 [PhosphoSite, SIGNOR; PMID 19201754]
CTLA4: Tyr201 [HPRD, KEA, PhosphoSite, SIGNOR, phosphoELM; PMID 9973379, 10842319, 9813138]; Tyr218 [KEA, REACH, SIGNOR; PMID 9973379]
DAPP1: Tyr139 [HPRD, KEA, NCI-PID, PhosphoSite, SIGNOR, phosphoELM; PMID 10880360, 17389395, 19901323, 11524430, 10770799, 11102801, 14688341]
DEF6: Tyr133 [SIGNOR; PMID 18976935]; Tyr144 [SIGNOR; PMID 18976935]; Tyr210 [HPRD, KEA, PhosphoSite, SIGNOR; PMID 12923183]
DGKA: Tyr335 [PhosphoSite, REACH, Sparser; PMID 22048771, 23847619]
DOK1: Tyr174 [HPRD, KEA; PMID 10799545]
ESR1: Tyr537 [HPRD, KEA, PhosphoSite, REACH, SIGNOR, phosphoELM; PMID 7539106, 10571988, 10751636, 9500442]
EZR: Tyr146 [HPRD, KEA, PhosphoSite, REACH, RLIMS-P, SIGNOR, Sparser, phosphoELM; PMID 12560083, 1382070, 19124745]
FOXP3: Tyr342 [PhosphoSite, REACH, RLIMS-P, SIGNOR, Sparser; PMID 24155921, 26441996, 28757603, 30011797]
G3BP1: Tyr56 [HPRD, PhosphoSite]
IL2RB: Tyr381 [HPRD, KEA, PhosphoSite, SIGNOR, phosphoELM; PMID 10214954, 2047859]; Tyr384 [HPRD, KEA, PhosphoSite, SIGNOR, phosphoELM; PMID 10214954, 2047859]; Tyr387 [HPRD, KEA, PhosphoSite, SIGNOR, phosphoELM; PMID 10214954, 2047859]; Tyr418 [HPRD, KEA, PhosphoNetworks, PhosphoSite, SIGNOR, phosphoELM; PMID 10214954]; Tyr536 [HPRD, KEA, PhosphoNetworks, PhosphoSite, SIGNOR, phosphoELM; PMID 10214954]
ITGB2: Tyr735 [PhosphoSite]
ITK: Tyr512 [HPRD, KEA, PhosphoNetworks, PhosphoSite, REACH, RLIMS-P, SIGNOR, Sparser, dbPTM, phosphoELM; PMID 15144186, 9312162, 12842872, 17192257, 17897671, 20305788, 23933134, 23946894, 23982207, 28516764, 28644030, 19690332]
LAT: Tyr200 [Reactome, SIGNOR; PMID 16938345]; Tyr220 [Reactome, SIGNOR; PMID 16938345]
LAX1: Tyr193 [PhosphoSite, SIGNOR; PMID 12359715]; Tyr268 [PhosphoSite, SIGNOR; PMID 12359715]; Tyr294 [PhosphoSite, SIGNOR; PMID 12359715]; Tyr373 [PhosphoSite, SIGNOR; PMID 12359715]
LCK: Tyr394 [HPRD, KEA, PhosphoSite, RLIMS-P, SIGNOR, Sparser, phosphoELM; PMID 15144186, 18578522, 8258691, 8405050, 8945479, 15592455, 15659558, 16111633, 17192257, 3265417, 89123626, 1697929, 19201869, 19398758, 19426503, 21152094, 2250907, 24405902, 24463463, 25535246, 26539553, 27091106, 27547268, 27835610, 28250239, 7486706, 7538674, 7962172, 8414515, 8631775, 8977110, 9658584]; Tyr505 [HPRD, KEA, PhosphoSite, RLIMS-P, phosphoELM; PMID 12485116, 15144186, 15592455, 15743820, 17192257, 3265417, 89123626, 8945479, 24463463, 7872793, 9658584]
LCP2: Tyr113 [HPRD, PhosphoSite, phosphoELM; PMID 8702662]; Tyr128 [HPRD, PhosphoSite, phosphoELM; PMID 8702662]; Tyr145 [HPRD, PhosphoSite, phosphoELM]; Tyr423 [HPRD, KEA, PhosphoSite, SIGNOR; PMID 8702662]; Tyr426 [HPRD, KEA, SIGNOR; PMID 8702662]
MAPK14: Tyr323 [KEA, PhosphoSite, SIGNOR, phosphoELM; PMID 15735648]
MAPK3: Tyr204 [SIGNOR; PMID 17998336]
MED28: Tyr64 [HPRD, KEA, PhosphoSite, RLIMS-P, SIGNOR; PMID 16899217]
MUC1: Tyr1229 [SIGNOR; PMID 14766232]
NFKBIA: Tyr42 [HPRD, KEA, NCI-PID, PhosphoNetworks, PhosphoSite, SIGNOR, phosphoELM; PMID 12429743, 8797825, 9792645, 12432072, 17570479, 14534291]
PECAM1: Tyr713 [PhosphoSite, Reactome, SIGNOR; PMID 9624175]
PIK3R1: Tyr388 [HPRD, KEA; PMID 9461588, 11337495]; Tyr418 [HPRD, KEA; PMID 9461588, 11337495]; Tyr688 [HPRD, KEA, PhosphoSite, SIGNOR, phosphoELM; PMID 9461588, 11337495]
PLCG2: Tyr743 [KEA, PhosphoSite, phosphoELM; PMID 12181444]; Tyr753 [HPRD, KEA, PhosphoSite, SIGNOR, phosphoELM; PMID 11507089, 11606584, 12181444, 15144186, 7682059]; Tyr759 [HPRD, KEA, PhosphoSite, SIGNOR, phosphoELM; PMID 12181444, 16497976, 19901323, 7682059, 11507089, 11606584, 14656219]; Tyr1197 [HPRD, KEA, PhosphoSite, phosphoELM; PMID 17570479, 15184383]; Tyr1217 [HPRD, PhosphoNetworks, PhosphoSite, phosphoELM; PMID 15184383]
PPP2CA: Tyr307 [PhosphoSite, Reactome, phosphoELM]
PRDX1: Tyr194 [HPRD, PhosphoSite, phosphoELM]
PRKCD: Tyr313 [HPRD, KEA, NCI-PID, PhosphoSite, REACH, RLIMS-P, SIGNOR, phosphoELM; PMID 11381116, 16497976, 17016520, 17389395, 18691976, 15133032, 15302935, 10319993, 29452094]; Tyr334 [HPRD, KEA, PhosphoSite, SIGNOR, phosphoELM; PMID 11381116, 18691976, 15541367]; Tyr514 [HPRD, KEA, PhosphoSite, SIGNOR; PMID 11381116]
PRKCQ: Tyr90 [HPRD, KEA, PhosphoSite, REACH, RLIMS-P, SIGNOR, dbPTM, phosphoELM; PMID 10652356, 22798961, 26090489]
PTEN: Tyr240 [HPRD, KEA, PhosphoSite, SIGNOR, phosphoELM; PMID 11948419]; Tyr315 [HPRD, KEA, PhosphoNetworks, PhosphoSite, SIGNOR, phosphoELM; PMID 11948419]
PTPN6: Tyr536 [HPRD, KEA, PhosphoSite, SIGNOR, phosphoELM; PMID 16497976, 7512963, 12468540, 14699166, 14757045, 8114715, 8692915]; Tyr538 [HPRD, KEA; PMID 16497976, 8114715, 12468540, 14699166, 14757045, 7512963, 8692915]; Tyr564 [HPRD, KEA, PhosphoSite, RLIMS-P, SIGNOR, Sparser, phosphoELM; PMID 8114715, 10488096, 10574931, 12468540, 14699166, 14757045, 8692915, 23071622, 32439954]; Tyr566 [HPRD, KEA, PhosphoNetworks; PMID 8114715, 10488096, 10574931, 12468540, 14699166, 14757045, 8692915]
RASA1: Tyr283 [HPRD, KEA; PMID 1850098]; Tyr460 [HPRD, KEA, PhosphoSite, phosphoELM; PMID 1850098]
SH2B3: Tyr273 [HPRD, KEA, PhosphoNetworks, PhosphoSite, SIGNOR, phosphoELM; PMID 9169414]
SH2D2A: Tyr260 [PhosphoSite]; Tyr270 [PhosphoSite]; Tyr280 [PhosphoSite, REACH, RLIMS-P, SIGNOR, Sparser; PMID 18541536, 26163016]; Tyr290 [HPRD, PhosphoSite, SIGNOR, phosphoELM; PMID 18541536]; Tyr300 [HPRD, PhosphoSite, phosphoELM]; Tyr305 [KEA, PhosphoSite, REACH, RLIMS-P, SIGNOR, Sparser; PMID 17570479, 18541536, 26163016]; Tyr315 [HPRD, PhosphoSite, phosphoELM]
SHC1: Tyr239 [PhosphoSite]; Tyr240 [PhosphoSite]; Tyr317 [PhosphoSite]; Tyr318 [HPRD, KEA; PMID 10482988, 10764799, 10816433, 10896916, 10921922, 11075717, 12237775, 16497976, 17016520, 17389395, 18452278, 18578522, 18669648, 19651622, 19664994, 19901323, 20068231, 20230923, 9121430, 9446569, 9710204, 9741627]; Tyr349 [HPRD, PhosphoNetworks, PhosphoSite, phosphoELM]; Tyr350 [HPRD, PhosphoSite, phosphoELM]; Tyr427 [HPRD, KEA, PhosphoNetworks, SIGNOR; PMID 10482988, 10764799, 10816433, 10896916, 10921922, 11075717, 12237775, 16497976, 17016520, 17389395, 18452278, 18578522, 18669648, 19651622, 19664994, 19901323, 20068231, 20230923, 9121430, 9446569, 9710204, 9741627, 12522270, 15592455, 8610109, 8702728, 9685404, 9927207]; Tyr428 [HPRD, PhosphoSite, phosphoELM]
SIGLEC10: Tyr597 [KEA, PhosphoSite, SIGNOR, phosphoELM; PMID 11733002]; Tyr667 [KEA, PhosphoSite, SIGNOR, phosphoELM; PMID 11733002]; Tyr691 [KEA, PhosphoSite, SIGNOR, phosphoELM; PMID 11733002]
SLAMF1: Tyr307 [HPRD, KEA, PhosphoSite, phosphoELM; PMID 11806999]
SLC25A4: Tyr195 [PhosphoSite, REACH, Sparser; PMID 20007455, 22823520, 26210498]
SOCS3: Tyr204 [KEA, PhosphoNetworks, PhosphoSite, phosphoELM; PMID 12783885]; Tyr221 [KEA, PhosphoNetworks, PhosphoSite, phosphoELM; PMID 12783885, 15173187]
SPTAN1: Tyr1176 [HPRD, KEA, PhosphoSite, phosphoELM; PMID 11971983]
SSBP3: Tyr23 [PhosphoSite, SIGNOR; PMID 18080319]; Tyr25 [PhosphoSite, SIGNOR; PMID 18080319]
STAT1: Tyr701 [HPRD, KEA, PhosphoSite, phosphoELM; PMID 10918587, 11294897, 11839738, 12637327, 12817007, 15322115, 7543024, 7657660, 7690989, 10748192, 10982844, 11152457, 11438544, 7592750, 9355737]
STAT2: Tyr690 [HPRD, PhosphoSite, phosphoELM]
STAT5A: Tyr694 [HPRD, PhosphoSite, phosphoELM]
TBK1: Tyr354 [PhosphoSite, SIGNOR; PMID 28618271]; Tyr394 [PhosphoSite, SIGNOR; PMID 28618271]
THEMIS: Tyr95 [PhosphoSite]; Tyr174 [PhosphoSite]; Tyr353 [PhosphoSite]; Tyr429 [PhosphoSite]; Tyr540 [PhosphoSite]; Tyr541 [PhosphoSite]
TIGIT: Tyr225 [PhosphoSite]
VAV1: Tyr142 [HPRD, KEA, PhosphoNetworks, PhosphoSite, SIGNOR, phosphoELM; PMID 10669745, 16285729]; Tyr160 [HPRD, KEA, PhosphoNetworks, PhosphoSite, SIGNOR, phosphoELM; PMID 10669745, 15699036, 16285729]; Tyr174 [HPRD, KEA, PhosphoNetworks, PhosphoSite, REACH, SIGNOR, phosphoELM; PMID 10669745, 17570479, 898671, 11955434]
VAV2: Tyr142 [HPRD, KEA, PhosphoNetworks, PhosphoSite, phosphoELM; PMID 12454019, 17570479]; Tyr159 [HPRD, KEA, PhosphoNetworks, PhosphoSite, phosphoELM; PMID 11516622, 12454019]; Tyr172 [HPRD, KEA, PhosphoNetworks, PhosphoSite, phosphoELM; PMID 12454019]
WAS: Tyr291 [HPRD, PhosphoSite, REACH, Sparser, phosphoELM; PMID 15699074]
ZAP70: Tyr12 [HPRD, KEA; PMID 10318843, 10037717, 10202147, 12522270, 15268851, 15292262, 15592455, 16094384, 7961936]; Tyr69 [HPRD, KEA, PhosphoSite, SIGNOR; PMID 7961936]; Tyr126 [HPRD, PhosphoSite, phosphoELM]; Tyr167 [KEA; PMID 7961936, 9685404]; Tyr178 [HPRD, KEA, PhosphoSite, SIGNOR; PMID 7961936]; Tyr185 [KEA; PMID 11270871, 12522270, 15592455, 15659558, 16094384, 7642520, 7961936, 8756661]; Tyr186 [KEA; PMID 11270871, 12522270, 15144186, 15592455, 15659558, 16094384, 7642520, 7961936, 8756661]; Tyr292 [HPRD, KEA, PhosphoNetworks, PhosphoSite, phosphoELM; PMID 15144186, 15592455, 15659558, 16094384, 17192257, 7961936, 8756661]; Tyr315 [PhosphoSite, REACH, Sparser, dbPTM; PMID 16339550, 21917715, 29269020, 30356330, 10037717, 12522270, 15592455, 16094384]; Tyr319 [HPRD, KEA, PhosphoSite, REACH, SIGNOR, Sparser, phosphoELM; PMID 10318843, 10037717, 10202147, 12522270, 15268851, 15292262, 15592455, 16094384, 7961936, 16839418, 20945976, 21103055, 21829558, 21917715, 23758320, 25137454, 29269020, 33917227, 34161759, 34489451]; Tyr474 [HPRD, KEA, PhosphoSite, SIGNOR, phosphoELM; PMID 7961936, 9685404]; Tyr492 [HPRD, KEA, PhosphoNetworks, PhosphoSite, REACH, SIGNOR, Sparser, phosphoELM; PMID 11270871, 12522270, 15592455, 15659558, 16094384, 17192257, 7642520, 7961936, 8756661, 7612267]; Tyr493 [HPRD, KEA, PhosphoNetworks, PhosphoSite, REACH, RLIMS-P, SIGNOR, Sparser, phosphoELM; PMID 11270871, 12522270, 15144186, 15592455, 15659558, 16094384, 7642520, 7961936, 8756661, 20945976, 21103055, 22238573, 23874979, 23933134, 7612267, 8955094, 9199177]